Curated chemical-gene interactions, Comparative Toxicogenomics Database
Organism: Phoca vitulina

The compound results in increased expression of protein:
- RARA (PMID 17287035)

The compound results in increased expression of mRNA:
- THRA (PMID 16835054)

Compound: Polychlorinated Biphenyls (MeSH D011078)
